AT1G29660, GDSL esterase/lipase (Arabidopsis thaliana)
======================================================

Lipid-related gene in the LIPID MAPS Proteome Database (LMP010263). Gene ID 839843. UniProt Q9C7N5.

Synonyms: F15D2.21; F15D2_21
Alternate names: GDSL esterase/lipase
EC Number: 3.1.1.-
Similarity: Belongs to the 'GDSL' lipolytic enzyme family. {ECO:0000305}.
Subcellular Location: Secreted {ECO:0000305}.
BioCyc pathways: triacylglycerol degradation
GO function: hydrolase activity, acting on ester bonds (IEA)
GO process: lipid catabolic process (IEA)
GO component: apoplast (IDA); nucleus (IDA)
Domains: Lipase, GDSL